Organism: Homo sapiens
Source: Vesiclepedia, tissue

Members (276):
ACLY, ACTA1, ACTR1A, ACTR1B, ADAM10, AHCY, AHNAK, ANGPTL2, ANPEP, ANXA1, ANXA11, ANXA2, ANXA3, ANXA4, ANXA5, ANXA7, AP1B1, AP2A2, APOB, ARF1, ARF3, ARF4, ARF6, ARHGDIA, ARRDC1, ATP1A1, ATP1A2, ATP1A3, ATP2B1, BANF1, BGN, BSG, CACNA2D1, CALM1, CALM2, CALM3, CALML3, CAP1, CAPG, CCT2, CCT3, CCT4, CCT5, CCT6A, CCT7, CCT8, CD151, CD44, CD47, CD63
CD81, CD82, CD9, CDC42, CDH13, CFL1, CHMP4B, CLIC1, CLTC, COL12A1, COL18A1, COL1A1, COL1A2, COL3A1, COL6A1, COL6A3, CPNE1, CPNE2, CPNE3, CTNNA1, CTNNB1, CTNND1, CYFIP1, DDX3X, DDX3Y, DES, DIP2B, DNAJA1, DNAJA2, DPYSL2, DPYSL3, DYNC1H1, EDIL3, EEF1A1, EEF1A2, EEF2, EHD1, EHD2, EHD3, EHD4, EIF3A, EIF4A1, ENO1, ENPP1, EZR, FARP1, FASN, FBLN2, FLNA, FLNC
GAPDH, GDI2, GLIPR2, GNA11, GNAI2, GNAI3, GNAO1, GNAS, GNB1, GNB2, GPC1, GPRC5A, GREM1, GSN, GSTP1, HNRNPF, HSP90AA1, HSP90AB1, HSPA2, HSPA5, HSPA8, HSPB1, HSPG2, HTRA1, IFITM3, IGSF8, IQGAP1, ITGA3, ITGA5, ITGB1, ITIH2, KPNB1, LAMA5, LAMB1, LAMP1, LAMP2, LDHA, LGALS1, LGALS3, LNPEP, MFGE8, MGP, MIF, MSN, MVP, MYADM, MYH9, MYL6, MYO1C, MYOF
NCAM1, NES, NID1, NID2, NPTN, NRAS, OGN, PACSIN2, PARP4, PCOLCE, PDCD6, PDCD6IP, PFN1, PGK1, PLEC, PLSCR1, PLSCR3, PLXNA1, PLXNB2, PPIA, PPP1CA, PPP1CB, PPP1CC, PPP2R1A, PRDX2, PSMC6, PSMD1, PSMD2, PTGFRN, RAB10, RAB11A, RAB11B, RAB14, RAB1A, RAB2A, RAB2B, RAB35, RAB5B, RAB5C, RAB6A, RAB7A, RAB8A, RAB8B, RAC1, RACK1, RAN, RAP1B, RAP2B, RDX, RHOA
RPL13, RPL14, RPL15, RPL18, RPL3, RPL4, RPL5, RPL6, RPL7, RPL7A, RPLP0, RPS10, RPS16, RPS2, RPS26, RPS27A, RPS3, RPS6, RPS8, RPSA, RRAS, RRAS2, RTN4, S100A11, S100A4, SERINC5, SH3GL1, SLC16A1, SLC1A4, SLC29A1, SLC2A1, SLC3A2, SLC44A1, SLC44A2, SNRPD3, STOM, TAGLN2, TCP1, TLN1, TNC, TOLLIP, TOM1, TOM1L2, TPI1, TRIM23, TRIM47, TSG101, TSPAN15, TSPAN6, TSPAN9
TTYH3, TUBA1A, TUBB2A, TUBB2B, TUBB3, TUBB4B, TUBB6, UBA52, UBB, UBC, UGDH, USP5, VAMP2, VAMP3, VAT1, VCL, VCP, VIM, VPS28, VPS37C, YWHAB, YWHAE, YWHAG, YWHAH, YWHAQ, YWHAZ

Category: Murine myoblast